Type: chemical
Organism: Homo sapiens

Targets:
1. [this chemical] up-regulates the activity of SMO by chemical activation. PMID 20439738

Regulator: Fluocinonide
Identifier: CHEBI:5109